Source: MiMeDB, the Microbial Metabolites Database

Reactions (main precursor => main product):
CL(15:0/15:0/16:1(11Z)/26:1(11Z)) => 2-MLCL(15:0/0:0/16:1(11Z)/26:1(11Z)); enzyme: Cardiolipin-specific deacylase 1, mitochondrial; found in 2 microbes, among them Saccharomyces cerevisiae, Schizosaccharomyces pombe; source RHEA
CL(15:0/15:0/16:1(9Z)/18:0) => 2-MLCL(15:0/0:0/16:1(9Z)/18:0); enzyme: Cardiolipin-specific deacylase 1, mitochondrial; found in 2 microbes, among them Saccharomyces cerevisiae, Schizosaccharomyces pombe; source RHEA
CL(15:0/15:0/16:1(9Z)/18:1(11Z)) => 2-MLCL(15:0/0:0/16:1(9Z)/18:1(11Z)); enzyme: Cardiolipin-specific deacylase 1, mitochondrial; found in 2 microbes, among them Saccharomyces cerevisiae, Schizosaccharomyces pombe; source RHEA
CL(15:0/15:1(11Z)/15:1(9Z)/27:1(11Z)) => 2-MLCL(15:0/0:0/15:1(9Z)/27:1(11Z)); enzyme: Cardiolipin-specific deacylase 1, mitochondrial; found in 2 microbes, among them Saccharomyces cerevisiae, Schizosaccharomyces pombe; source RHEA
CL(15:0/15:1(11Z)/15:1(9Z)/27:1(9Z)) => 2-MLCL(15:0/0:0/15:1(9Z)/27:1(9Z)); enzyme: Cardiolipin-specific deacylase 1, mitochondrial; found in 2 microbes, among them Saccharomyces cerevisiae, Schizosaccharomyces pombe; source RHEA
CL(15:0/15:1(11Z)/16:0/16:0) => 2-MLCL(16:0/16:0/15:0/0:0); enzyme: Cardiolipin-specific deacylase 1, mitochondrial; found in 2 microbes, among them Saccharomyces cerevisiae, Schizosaccharomyces pombe; source RHEA
CL(15:0/15:1(11Z)/16:0/16:1(11Z)) => 2-MLCL(15:0/0:0/16:0/16:1(11Z)); enzyme: Cardiolipin-specific deacylase 1, mitochondrial; found in 2 microbes, among them Saccharomyces cerevisiae, Schizosaccharomyces pombe; source RHEA
CL(15:0/15:1(11Z)/16:0/16:1(9Z)) => 2-MLCL(15:0/0:0/16:0/16:1(9Z)); enzyme: Cardiolipin-specific deacylase 1, mitochondrial; found in 2 microbes, among them Saccharomyces cerevisiae, Schizosaccharomyces pombe; source RHEA
CL(15:0/15:1(11Z)/16:0/18:0) => 2-MLCL(15:0/0:0/16:0/18:0); enzyme: Cardiolipin-specific deacylase 1, mitochondrial; found in 2 microbes, among them Saccharomyces cerevisiae, Schizosaccharomyces pombe; source RHEA
CL(15:0/15:1(11Z)/16:0/18:1(11Z)) => 2-MLCL(15:0/0:0/16:0/18:1(11Z)); enzyme: Cardiolipin-specific deacylase 1, mitochondrial; found in 2 microbes, among them Saccharomyces cerevisiae, Schizosaccharomyces pombe; source RHEA
CL(15:0/15:1(11Z)/16:0/18:1(9Z)) => 2-MLCL(15:0/0:0/16:0/18:1(9Z)); enzyme: Cardiolipin-specific deacylase 1, mitochondrial; found in 2 microbes, among them Saccharomyces cerevisiae, Schizosaccharomyces pombe; source RHEA
CL(15:0/15:1(11Z)/16:0/20:0) => 2-MLCL(15:0/0:0/16:0/20:0); enzyme: Cardiolipin-specific deacylase 1, mitochondrial; found in 2 microbes, among them Saccharomyces cerevisiae, Schizosaccharomyces pombe; source RHEA
CL(15:0/15:1(11Z)/16:0/20:1(11Z)) => 2-MLCL(15:0/0:0/16:0/20:1(11Z)); enzyme: Cardiolipin-specific deacylase 1, mitochondrial; found in 2 microbes, among them Saccharomyces cerevisiae, Schizosaccharomyces pombe; source RHEA
CL(15:0/15:1(11Z)/16:0/20:1(13Z)) => 2-MLCL(15:0/0:0/16:0/20:1(13Z)); enzyme: Cardiolipin-specific deacylase 1, mitochondrial; found in 2 microbes, among them Saccharomyces cerevisiae, Schizosaccharomyces pombe; source RHEA
CL(15:0/15:1(11Z)/16:0/22:0) => 2-MLCL(15:0/0:0/16:0/22:0); enzyme: Cardiolipin-specific deacylase 1, mitochondrial; found in 2 microbes, among them Saccharomyces cerevisiae, Schizosaccharomyces pombe; source RHEA
CL(15:0/15:1(11Z)/16:0/22:1(11Z)) => 2-MLCL(15:0/0:0/16:0/22:1(11Z)); enzyme: Cardiolipin-specific deacylase 1, mitochondrial; found in 2 microbes, among them Saccharomyces cerevisiae, Schizosaccharomyces pombe; source RHEA
CL(15:0/15:1(11Z)/16:0/22:1(9Z)) => 2-MLCL(15:0/0:0/16:0/22:1(9Z)); enzyme: Cardiolipin-specific deacylase 1, mitochondrial; found in 2 microbes, among them Saccharomyces cerevisiae, Schizosaccharomyces pombe; source RHEA
CL(15:0/15:1(11Z)/16:0/24:0) => 2-MLCL(15:0/0:0/16:0/24:0); enzyme: Cardiolipin-specific deacylase 1, mitochondrial; found in 2 microbes, among them Saccharomyces cerevisiae, Schizosaccharomyces pombe; source RHEA
CL(15:0/15:1(11Z)/16:0/24:1(11Z)) => 2-MLCL(15:0/0:0/16:0/24:1(11Z)); enzyme: Cardiolipin-specific deacylase 1, mitochondrial; found in 2 microbes, among them Saccharomyces cerevisiae, Schizosaccharomyces pombe; source RHEA
CL(15:0/15:1(11Z)/16:0/24:1(9Z)) => 2-MLCL(15:0/0:0/16:0/24:1(9Z)); enzyme: Cardiolipin-specific deacylase 1, mitochondrial; found in 2 microbes
CL(15:0/15:1(11Z)/16:0/26:0) => 2-MLCL(15:0/0:0/16:0/26:0); enzyme: Cardiolipin-specific deacylase 1, mitochondrial; found in 2 microbes, among them Saccharomyces cerevisiae, Schizosaccharomyces pombe; source RHEA
CL(15:0/15:1(11Z)/16:0/26:1(11Z)) => 2-MLCL(15:0/0:0/16:0/26:1(11Z)); enzyme: Cardiolipin-specific deacylase 1, mitochondrial; found in 2 microbes, among them Saccharomyces cerevisiae, Schizosaccharomyces pombe; source RHEA
CL(15:0/15:1(11Z)/16:1(11Z)/16:1(11Z)) => 2-MLCL(16:1(11Z)/16:1(11Z)/15:0/0:0); enzyme: Cardiolipin-specific deacylase 1, mitochondrial; found in 2 microbes, among them Saccharomyces cerevisiae, Schizosaccharomyces pombe; source RHEA
CL(15:0/15:1(11Z)/16:1(11Z)/16:1(9Z)) => 2-MLCL(16:1(11Z)/16:1(9Z)/15:0/0:0); enzyme: Cardiolipin-specific deacylase 1, mitochondrial; found in 2 microbes, among them Saccharomyces cerevisiae, Schizosaccharomyces pombe; source RHEA
CL(15:0/15:1(11Z)/16:1(11Z)/18:0) => 2-MLCL(15:0/0:0/16:1(11Z)/18:0); enzyme: Cardiolipin-specific deacylase 1, mitochondrial; found in 2 microbes, among them Saccharomyces cerevisiae, Schizosaccharomyces pombe; source RHEA
CL(15:0/15:1(11Z)/16:1(11Z)/18:1(11Z)) => 2-MLCL(15:0/0:0/16:1(11Z)/18:1(11Z)); enzyme: Cardiolipin-specific deacylase 1, mitochondrial; found in 2 microbes, among them Saccharomyces cerevisiae, Schizosaccharomyces pombe; source RHEA
CL(15:0/15:1(11Z)/16:1(11Z)/18:1(9Z)) => 2-MLCL(15:0/0:0/16:1(11Z)/18:1(9Z)); enzyme: Cardiolipin-specific deacylase 1, mitochondrial; found in 2 microbes, among them Saccharomyces cerevisiae, Schizosaccharomyces pombe; source RHEA
CL(15:0/15:1(11Z)/16:1(11Z)/20:0) => 2-MLCL(15:0/0:0/16:1(11Z)/20:0); enzyme: Cardiolipin-specific deacylase 1, mitochondrial; found in 2 microbes, among them Saccharomyces cerevisiae, Schizosaccharomyces pombe; source RHEA
CL(15:0/15:1(11Z)/16:1(11Z)/20:1(13Z)) => 2-MLCL(15:0/0:0/16:1(11Z)/20:1(13Z)); enzyme: Cardiolipin-specific deacylase 1, mitochondrial; found in 2 microbes, among them Saccharomyces cerevisiae, Schizosaccharomyces pombe; source RHEA
CL(15:0/15:1(11Z)/16:1(11Z)/22:0) => 2-MLCL(15:0/0:0/16:1(11Z)/22:0); enzyme: Cardiolipin-specific deacylase 1, mitochondrial; found in 2 microbes, among them Saccharomyces cerevisiae, Schizosaccharomyces pombe; source RHEA
CL(15:0/15:1(11Z)/16:1(11Z)/22:1(11Z)) => 2-MLCL(15:0/0:0/16:1(11Z)/22:1(11Z)); enzyme: Cardiolipin-specific deacylase 1, mitochondrial; found in 2 microbes, among them Saccharomyces cerevisiae, Schizosaccharomyces pombe; source RHEA
CL(15:0/15:1(11Z)/16:1(11Z)/22:1(9Z)) => 2-MLCL(15:0/0:0/16:1(11Z)/22:1(9Z)); enzyme: Cardiolipin-specific deacylase 1, mitochondrial; found in 2 microbes, among them Saccharomyces cerevisiae, Schizosaccharomyces pombe; source RHEA
CL(15:0/15:1(11Z)/16:1(11Z)/24:0) => 2-MLCL(15:0/0:0/16:1(11Z)/24:0); enzyme: Cardiolipin-specific deacylase 1, mitochondrial; found in 2 microbes, among them Saccharomyces cerevisiae, Schizosaccharomyces pombe; source RHEA
CL(15:0/15:1(11Z)/16:1(11Z)/24:1(11Z)) => 2-MLCL(15:0/0:0/16:1(11Z)/24:1(11Z)); enzyme: Cardiolipin-specific deacylase 1, mitochondrial; found in 2 microbes, among them Saccharomyces cerevisiae, Schizosaccharomyces pombe; source RHEA
CL(15:0/15:1(11Z)/16:1(11Z)/24:1(9Z)) => 2-MLCL(15:0/0:0/16:1(11Z)/24:1(9Z)); enzyme: Cardiolipin-specific deacylase 1, mitochondrial; found in 2 microbes, among them Saccharomyces cerevisiae, Schizosaccharomyces pombe; source RHEA
CL(15:0/15:1(11Z)/16:1(11Z)/26:0) => 2-MLCL(15:0/0:0/16:1(11Z)/26:0); enzyme: Cardiolipin-specific deacylase 1, mitochondrial; found in 2 microbes, among them Saccharomyces cerevisiae, Schizosaccharomyces pombe; source RHEA
CL(15:0/15:1(11Z)/16:1(11Z)/26:1(11Z)) => 2-MLCL(15:0/0:0/16:1(11Z)/26:1(11Z)); enzyme: Cardiolipin-specific deacylase 1, mitochondrial; found in 2 microbes, among them Saccharomyces cerevisiae, Schizosaccharomyces pombe; source RHEA
CL(15:0/15:1(11Z)/16:1(9Z)/16:1(11Z)) => 2-MLCL(16:1(9Z)/16:1(11Z)/15:0/0:0); enzyme: Cardiolipin-specific deacylase 1, mitochondrial; found in 2 microbes, among them Saccharomyces cerevisiae, Schizosaccharomyces pombe; source RHEA
CL(15:0/15:1(11Z)/16:1(9Z)/16:1(9Z)) => 2-MLCL(16:1(9Z)/16:1(9Z)/15:0/0:0); enzyme: Cardiolipin-specific deacylase 1, mitochondrial; found in 2 microbes, among them Saccharomyces cerevisiae, Schizosaccharomyces pombe; source RHEA
CL(15:0/15:1(11Z)/16:1(9Z)/18:0) => 2-MLCL(15:0/0:0/16:1(9Z)/18:0); enzyme: Cardiolipin-specific deacylase 1, mitochondrial; found in 2 microbes, among them Saccharomyces cerevisiae, Schizosaccharomyces pombe; source RHEA
CL(15:0/15:1(11Z)/16:1(9Z)/18:1(11Z)) => 2-MLCL(15:0/0:0/16:1(9Z)/18:1(11Z)); enzyme: Cardiolipin-specific deacylase 1, mitochondrial; found in 2 microbes, among them Saccharomyces cerevisiae, Schizosaccharomyces pombe; source RHEA
CL(15:0/15:1(11Z)/16:1(9Z)/18:1(9Z)) => 2-MLCL(15:0/0:0/16:1(9Z)/18:1(9Z)); enzyme: Cardiolipin-specific deacylase 1, mitochondrial; found in 2 microbes, among them Saccharomyces cerevisiae, Schizosaccharomyces pombe; source RHEA
CL(15:0/15:1(11Z)/16:1(9Z)/20:0) => 2-MLCL(15:0/0:0/16:1(9Z)/20:0); enzyme: Cardiolipin-specific deacylase 1, mitochondrial; found in 2 microbes, among them Saccharomyces cerevisiae, Schizosaccharomyces pombe; source RHEA
CL(15:0/15:1(11Z)/16:1(9Z)/20:1(11Z)) => 2-MLCL(15:0/0:0/16:1(9Z)/20:1(11Z)); enzyme: Cardiolipin-specific deacylase 1, mitochondrial; found in 2 microbes, among them Saccharomyces cerevisiae, Schizosaccharomyces pombe; source RHEA
CL(15:0/15:1(11Z)/16:1(9Z)/20:1(13Z)) => 2-MLCL(15:0/0:0/16:1(9Z)/20:1(13Z)); enzyme: Cardiolipin-specific deacylase 1, mitochondrial; found in 2 microbes, among them Saccharomyces cerevisiae, Schizosaccharomyces pombe; source RHEA
CL(15:0/15:1(11Z)/16:1(9Z)/22:0) => 2-MLCL(15:0/0:0/16:1(9Z)/22:0); enzyme: Cardiolipin-specific deacylase 1, mitochondrial; found in 2 microbes, among them Saccharomyces cerevisiae, Schizosaccharomyces pombe; source RHEA
CL(15:0/15:1(11Z)/16:1(9Z)/22:1(11Z)) => 2-MLCL(15:0/0:0/16:1(9Z)/22:1(11Z)); enzyme: Cardiolipin-specific deacylase 1, mitochondrial; found in 2 microbes, among them Saccharomyces cerevisiae, Schizosaccharomyces pombe; source RHEA
CL(15:0/15:1(11Z)/16:1(9Z)/22:1(9Z)) => 2-MLCL(15:0/0:0/16:1(9Z)/22:1(9Z)); enzyme: Cardiolipin-specific deacylase 1, mitochondrial; found in 2 microbes, among them Saccharomyces cerevisiae, Schizosaccharomyces pombe; source RHEA
CL(15:0/15:1(11Z)/16:1(9Z)/24:0) => 2-MLCL(15:0/0:0/16:1(9Z)/24:0); enzyme: Cardiolipin-specific deacylase 1, mitochondrial; found in 2 microbes, among them Saccharomyces cerevisiae, Schizosaccharomyces pombe; source RHEA
CL(15:0/15:1(11Z)/16:1(9Z)/24:1(11Z)) => 2-MLCL(15:0/0:0/16:1(9Z)/24:1(11Z)); enzyme: Cardiolipin-specific deacylase 1, mitochondrial; found in 2 microbes, among them Saccharomyces cerevisiae, Schizosaccharomyces pombe; source RHEA
CL(15:0/15:1(11Z)/16:1(9Z)/24:1(9Z)) => 2-MLCL(15:0/0:0/16:1(9Z)/24:1(9Z)); enzyme: Cardiolipin-specific deacylase 1, mitochondrial; found in 2 microbes, among them Saccharomyces cerevisiae, Schizosaccharomyces pombe; source RHEA
CL(15:0/15:1(11Z)/16:1(9Z)/26:0) => 2-MLCL(15:0/0:0/16:1(9Z)/26:0); enzyme: Cardiolipin-specific deacylase 1, mitochondrial; found in 2 microbes, among them Saccharomyces cerevisiae, Schizosaccharomyces pombe; source RHEA
CL(15:0/15:1(11Z)/16:1(9Z)/26:1(11Z)) => 2-MLCL(15:0/0:0/16:1(9Z)/26:1(11Z)); enzyme: Cardiolipin-specific deacylase 1, mitochondrial; found in 2 microbes, among them Saccharomyces cerevisiae, Schizosaccharomyces pombe; source RHEA
CL(15:0/15:1(11Z)/18:0/18:0) => 2-MLCL(18:0/18:0/15:0/0:0); enzyme: Cardiolipin-specific deacylase 1, mitochondrial; found in 2 microbes, among them Saccharomyces cerevisiae, Schizosaccharomyces pombe; source RHEA
CL(15:0/15:1(11Z)/18:0/18:1(11Z)) => 2-MLCL(15:0/0:0/18:0/18:1(11Z)); enzyme: Cardiolipin-specific deacylase 1, mitochondrial; found in 2 microbes, among them Saccharomyces cerevisiae, Schizosaccharomyces pombe; source RHEA
CL(15:0/15:1(11Z)/18:0/18:1(9Z)) => 2-MLCL(15:0/0:0/18:0/18:1(9Z)); enzyme: Cardiolipin-specific deacylase 1, mitochondrial; found in 2 microbes, among them Saccharomyces cerevisiae, Schizosaccharomyces pombe; source RHEA
CL(15:0/15:1(11Z)/18:0/20:0) => 2-MLCL(15:0/0:0/18:0/20:0); enzyme: Cardiolipin-specific deacylase 1, mitochondrial; found in 2 microbes, among them Saccharomyces cerevisiae, Schizosaccharomyces pombe; source RHEA
CL(15:0/15:1(11Z)/18:0/20:1(11Z)) => 2-MLCL(15:0/0:0/18:0/20:1(11Z)); enzyme: Cardiolipin-specific deacylase 1, mitochondrial; found in 2 microbes, among them Saccharomyces cerevisiae, Schizosaccharomyces pombe; source RHEA
CL(15:0/15:1(11Z)/18:0/20:1(13Z)) => 2-MLCL(15:0/0:0/18:0/20:1(13Z)); enzyme: Cardiolipin-specific deacylase 1, mitochondrial; found in 2 microbes, among them Saccharomyces cerevisiae, Schizosaccharomyces pombe; source RHEA
CL(15:0/15:1(11Z)/18:0/22:0) => 2-MLCL(15:0/0:0/18:0/22:0); enzyme: Cardiolipin-specific deacylase 1, mitochondrial; found in 2 microbes, among them Saccharomyces cerevisiae, Schizosaccharomyces pombe; source RHEA
CL(15:0/15:1(11Z)/18:0/22:1(11Z)) => 2-MLCL(15:0/0:0/18:0/22:1(11Z)); enzyme: Cardiolipin-specific deacylase 1, mitochondrial; found in 2 microbes, among them Saccharomyces cerevisiae, Schizosaccharomyces pombe; source RHEA
CL(15:0/15:1(11Z)/18:0/22:1(9Z)) => 2-MLCL(15:0/0:0/18:0/22:1(9Z)); enzyme: Cardiolipin-specific deacylase 1, mitochondrial; found in 2 microbes, among them Saccharomyces cerevisiae, Schizosaccharomyces pombe; source RHEA
CL(15:0/15:1(11Z)/18:0/24:0) => 2-MLCL(15:0/0:0/18:0/24:0); enzyme: Cardiolipin-specific deacylase 1, mitochondrial; found in 2 microbes, among them Saccharomyces cerevisiae, Schizosaccharomyces pombe; source RHEA
CL(15:0/15:1(11Z)/18:0/24:1(11Z)) => 2-MLCL(15:0/0:0/18:0/24:1(11Z)); enzyme: Cardiolipin-specific deacylase 1, mitochondrial; found in 2 microbes, among them Saccharomyces cerevisiae, Schizosaccharomyces pombe; source RHEA
CL(15:0/15:1(11Z)/18:0/24:1(9Z)) => 2-MLCL(15:0/0:0/18:0/24:1(9Z)); enzyme: Cardiolipin-specific deacylase 1, mitochondrial; found in 2 microbes, among them Saccharomyces cerevisiae, Schizosaccharomyces pombe; source RHEA
CL(15:0/15:1(11Z)/18:1(11Z)/18:1(11Z)) => 2-MLCL(18:1(11Z)/18:1(11Z)/15:0/0:0); enzyme: Cardiolipin-specific deacylase 1, mitochondrial; found in 2 microbes, among them Saccharomyces cerevisiae, Schizosaccharomyces pombe; source RHEA
CL(15:0/15:1(11Z)/18:1(11Z)/18:1(9Z)) => 2-MLCL(18:1(11Z)/18:1(9Z)/15:0/0:0); enzyme: Cardiolipin-specific deacylase 1, mitochondrial; found in 2 microbes, among them Saccharomyces cerevisiae, Schizosaccharomyces pombe; source RHEA
CL(15:0/15:1(11Z)/18:1(11Z)/20:0) => 2-MLCL(15:0/0:0/18:1(11Z)/20:0); enzyme: Cardiolipin-specific deacylase 1, mitochondrial; found in 2 microbes, among them Saccharomyces cerevisiae, Schizosaccharomyces pombe; source RHEA
CL(15:0/15:1(11Z)/18:1(11Z)/20:1(11Z)) => 2-MLCL(15:0/0:0/18:1(11Z)/20:1(11Z)); enzyme: Cardiolipin-specific deacylase 1, mitochondrial; found in 2 microbes, among them Saccharomyces cerevisiae, Schizosaccharomyces pombe; source RHEA
CL(15:0/15:1(11Z)/18:1(11Z)/20:1(13Z)) => 2-MLCL(15:0/0:0/18:1(11Z)/20:1(13Z)); enzyme: Cardiolipin-specific deacylase 1, mitochondrial; found in 2 microbes, among them Saccharomyces cerevisiae, Schizosaccharomyces pombe; source RHEA
CL(15:0/15:1(11Z)/18:1(11Z)/22:0) => 2-MLCL(15:0/0:0/18:1(11Z)/22:0); enzyme: Cardiolipin-specific deacylase 1, mitochondrial; found in 2 microbes, among them Saccharomyces cerevisiae, Schizosaccharomyces pombe; source RHEA
CL(15:0/15:1(11Z)/18:1(11Z)/22:1(11Z)) => 2-MLCL(15:0/0:0/18:1(11Z)/22:1(11Z)); enzyme: Cardiolipin-specific deacylase 1, mitochondrial; found in 2 microbes, among them Saccharomyces cerevisiae, Schizosaccharomyces pombe; source RHEA
CL(15:0/15:1(11Z)/18:1(11Z)/22:1(9Z)) => 2-MLCL(15:0/0:0/18:1(11Z)/22:1(9Z)); enzyme: Cardiolipin-specific deacylase 1, mitochondrial; found in 2 microbes, among them Saccharomyces cerevisiae, Schizosaccharomyces pombe; source RHEA
CL(15:0/15:1(11Z)/18:1(11Z)/24:0) => 2-MLCL(15:0/0:0/18:1(11Z)/24:0); enzyme: Cardiolipin-specific deacylase 1, mitochondrial; found in 2 microbes, among them Saccharomyces cerevisiae, Schizosaccharomyces pombe; source RHEA
CL(15:0/15:1(11Z)/18:1(11Z)/24:1(11Z)) => 2-MLCL(15:0/0:0/18:1(11Z)/24:1(11Z)); enzyme: Cardiolipin-specific deacylase 1, mitochondrial; found in 2 microbes, among them Saccharomyces cerevisiae, Schizosaccharomyces pombe; source RHEA
CL(15:0/15:1(11Z)/18:1(11Z)/24:1(9Z)) => 2-MLCL(15:0/0:0/18:1(11Z)/24:1(9Z)); enzyme: Cardiolipin-specific deacylase 1, mitochondrial; found in 2 microbes, among them Saccharomyces cerevisiae, Schizosaccharomyces pombe; source RHEA
CL(15:0/15:1(11Z)/18:1(9Z)/18:1(11Z)) => 2-MLCL(18:1(9Z)/18:1(11Z)/15:0/0:0); enzyme: Cardiolipin-specific deacylase 1, mitochondrial; found in 2 microbes, among them Saccharomyces cerevisiae, Schizosaccharomyces pombe; source RHEA
CL(15:0/15:1(11Z)/18:1(9Z)/18:1(9Z)) => 2-MLCL(18:1(9Z)/18:1(9Z)/15:0/0:0); enzyme: Cardiolipin-specific deacylase 1, mitochondrial; found in 2 microbes, among them Saccharomyces cerevisiae, Schizosaccharomyces pombe; source RHEA
CL(15:0/15:1(11Z)/18:1(9Z)/20:0) => 2-MLCL(15:0/0:0/18:1(9Z)/20:0); enzyme: Cardiolipin-specific deacylase 1, mitochondrial; found in 2 microbes, among them Saccharomyces cerevisiae, Schizosaccharomyces pombe; source RHEA
CL(15:0/15:1(11Z)/18:1(9Z)/20:1(11Z)) => 2-MLCL(15:0/0:0/18:1(9Z)/20:1(11Z)); enzyme: Cardiolipin-specific deacylase 1, mitochondrial; found in 2 microbes, among them Saccharomyces cerevisiae, Schizosaccharomyces pombe; source RHEA

Reaction type: Deacylation